Enzyme class EC 4.5.1.-: Lyases > Carbon-halide lyases > Carbon-halide lyases

Members:

- EC 4.5.1.1: DDT-dehydrochlorinase. 1,1,1-trichloro-2,2-bis(4-chlorophenyl)ethane = 1,1-dichloro-2,2-bis(4-chlorophenyl)ethylene + chloride + H(+)
- EC 4.5.1.2: 3-chloro-D-alanine dehydrochlorinase. 3-chloro-D-alanine + H2O = chloride + pyruvate + NH4(+) + H(+)
- EC 4.5.1.3: dichloromethane dehalogenase. dichloromethane + H2O = formaldehyde + 2 chloride + 2 H(+)
- EC 4.5.1.4: L-2-amino-4-chloropent-4-enoate dehydrochlorinase. L-2-amino-4-chloropent-4-enoate + H2O = 2-oxopent-4-enoate + chloride + NH4(+) + H(+)
- EC 4.5.1.5: S-carboxymethylcysteine synthase. thioglycolate + 3-chloro-L-alanine = S-carboxymethyl-L-cysteine + chloride + H(+)
